Candidate Homo sapiens genes, from OCR of the figure and alias matching: MIR155, CCL2, MIR23A, NLRP3, MIR221, NOS2, IL6, TNF, TNFSF10, MIR146A, MIR142, RELA, SYT1, GORASP1, WNK1, NFKB1, MIR320A, ISYNA1, CD40LG

Caption: EV-mediated interactions between tissue macrophages and adjacent cells can induce tissue inflammation and injury. (A) Cardiac injury. M1 macrophages secrete extracellular vesicles (EVs) containing miR-155 that induce cardiomyocyte dysfunction, while EVs secreted by injured cardiomyocytes can activate macrophages. Conversely, exosomes secreted by M2 macrophages carry miRNA-148a, which can target cardiomyocytes and reduce myocardial ischemia/reperfusion injury. (B) Liver injury. EVs secreted by M1 macrophages can activate the hepatocyte NLRP3 inflammasome pathway and promote hepatocyte proliferation, liver fibrosis, and the secretion of inflammatory factors, including iNOS, IL-6 and TNF-α, to cause liver injury. Stressed hepatocytes can secrete EV containing miR-192-5p, TRAIL and CD40L to promote M1 macrophage polarization. (C) Kidney injury. Tubular epithelial cells (TECs) secrete EVs enriched with miR-19b-3p, CCL2 and miR-23a that promote M1 macrophage polarization to induce tubulointerstitial inflammation. Conversely, M1 macrophages stimulated by high glucose secrete EVs that can activate NF-κB P65 signaling and promote proliferation of glomerular mesangial cells to cause kidney injury. (D) Lung injury. EVs secreted by lung epithelial cells carry miR-221, miR320a and caspase-3 to promote alveolar macrophages to adopt an M1 phenotype, while M1 macrophage EVs containing miR-155, miR-146a, miR-233 and miR-142 induce lung epithelial cell injury.
Paper: Extracellular vesicle activities regulating macrophage- and tissue-mediated injury and repair responses. Qian Hu, et al. Acta Pharm Sin B. 2021 Jun;11(6):1493-1512. PMC8245807, F2
Pathway figure: Extracellular vesicle activities regulating macrophage- and tissue-mediated injury and repair responses
